Complex: DNF3-CRF1 P4-ATPase complex
Organism: Saccharomyces cerevisiae S288C
Complex Portal accession: CPX-1026
Also called: DNF3-CRF1 phospholipid flippase complex; CRF1-DNF3 complex; Aminophospholipid translocase complex; APLT complex

A membrane pump which actively translocates, or flips, phospholipids across cell membranes from the exoplasmic to the cytoplasmic leaflet of the lipid bilayer. This generates and maintains membrane lipid asymmetry, a property essential for a wide variety of cellular processes such as vesicle budding and intracellular vesicle trafficking. Transport is accomplished by cyclic changes between two main enzyme conformations, during which the DNF3 ATPase is phosphorylated by ATP at a conserved aspartate residue (Asp-566) and subsequently dephosphorylated. These processes are coupled to vectorial transport and counter-transport by a controlled opening and closing of cytoplasmic and exoplasmic pathways, which give access to the ion-binding sites that are buried inside the membrane-spanning region of the pump.

Properties: The membrane domain of DNF3 serves as the pathway for translocation of lipid substrates across cell membranes and is predicted to contain 10 transmembrane segments. YNR048W is a membrane glycoprotein.

Gene Ontology: ATP binding (GO:0005524); ATPase-coupled intramembrane lipid transporter activity (GO:0140326); phospholipid-translocating ATPase complex (GO:1990531); phospholipid translocation (GO:0045332)

Components:
- YNR048W (Phospholipid-transporting ATPase accessory subunit CRF1, UniProt P53740)
- DNF3 (Probable phospholipid-transporting ATPase DNF3, UniProt Q12674)

EC: 3.6.3.1
Evidence: physical interaction evidence used in manual assertion (ECO:0000353); intact:EBI-13643595
References: PMID 27458383